Reaction: H(+) (MNXM1) + 7alpha-hydroxycholest-4-en-3-one (MNXM730346) + NADPH (MNXM738702) = NADP(+) (MNXM5) + 7alpha-hydroxy-5beta-cholestan-3-one (MNXM728193)
Mass and charge balanced.
Compounds:
- H(+) (MNXM1; mnx:PROTON), H, charge 1, SMILES [H+]
- 7alpha-hydroxycholest-4-en-3-one (MNXM730346; chebi:17899), C27H44O2, charge 0, SMILES CC(C)CCC[C@@H](C)[C@H]1CC[C@H]2[C@@H]3[C@H](O)CC4=CC(=O)CC[C@]4(C)[C@H]3CC[C@]12C
- NADPH (MNXM738702; chebi:57783), C21H26N7O17P3, charge -4, SMILES NC(=O)C1=CN([C@@H]2O[C@H](COP(=O)([O-])OP(=O)([O-])OC[C@H]3O[C@@H](N4C=NC5=C4N=CN=C5N)[C@H](OP(=O)([O-])[O-])[C@@H]3O)[C@@H](O)[C@H]2O)C=CC1
- NADP(+) (MNXM5; chebi:58349), C21H25N7O17P3, charge -3, SMILES NC(=O)C1=CC=C[N+]([C@@H]2O[C@H](COP(=O)([O-])OP(=O)([O-])OC[C@H]3O[C@@H](N4C=NC5=C4N=CN=C5N)[C@H](OP(=O)([O-])[O-])[C@@H]3O)[C@@H](O)[C@H]2O)=C1
- 7alpha-hydroxy-5beta-cholestan-3-one (MNXM728193; chebi:2290), C27H46O2, charge 0, SMILES CC(C)CCC[C@@H](C)[C@H]1CC[C@H]2[C@@H]3[C@H](O)C[C@@H]4CC(=O)CC[C@]4(C)[C@H]3CC[C@]12C

The same reaction in each source database:
- BiGG: Nicotinamide adenine dinucleotide phosphate + 7alpha-Hydroxy-5beta-cholestan-3-one = H+ + Nicotinamide adenine dinucleotide phosphate - reduced + 7alpha-Hydroxycholest-4-en-3-one
- KEGG: 7alpha-Hydroxy-5beta-cholestan-3-one + NADP+ <=> 7alpha-Hydroxycholest-4-en-3-one + NADPH + H+
- MetaCyc: 7alpha-hydroxy-5beta-cholestan-3-one + NADP+ <= 7alpha-hydroxycholest-4-en-3-one + NADPH + H+
- Rhea: 7alpha-hydroxycholest-4-en-3-one + NADPH + H(+) = 7alpha-hydroxy-5beta-cholestan-3-one + NADP(+)
- SABIO-RK: NADP+ + 7alpha-Hydroxy-5beta-cholestan-3-one = H+ + NADPH + 7alpha-Hydroxycholest-4-en-3-one
- ModelSEED: NADP + 7alpha-Hydroxy-5beta-cholestan-3-one = NADPH + H+ + 7alpha-Hydroxycholest-4-en-3-one
- VMH: h + Nicotinamide adenine dinucleotide phosphate - reduced + 7alpha-hydroxycholest-4-en-3-one => Nicotinamide adenine dinucleotide phosphate + 7alpha-hydroxy-5beta-cholestan-3-one

Names: Aldo-keto reductase family 1, member D1 (delta 4-3-ketosteroid-5-beta-reductase); 7alpha-hydroxy-5beta-cholestan-3-one:NADP+ delta4-oxidoreductase; 7alpha-Hydroxy-5beta-cholestan-3-one:NADP+ delta4-oxidoreductase; 7alpha-Hydroxy-5beta-cholestan-3-one:(acceptor); R04817; Delta(4)-3-oxosteroid 5beta-reductase; 3-oxo-5beta-steroid 4-dehydrogenase
EC numbers: 1.3.1.3 (Delta(4)-3-oxosteroid 5beta-reductase); 1.3.99.6 (3-oxo-5beta-steroid 4-dehydrogenase)
Source identifiers: BiGG AKR1D, KEGG R04817, MetaCyc RXN-9840, Rhea 46640, SABIO-RK 4465, ModelSEED rxn03291, VMH AKR1D
MetaNetX MNXR148981
